MNXR197128: uracil/thymine dehydrogenase

Reaction: Thymine + Acceptor + H2O = 5-methylbarbituric acid + a reduced two electron carrier
Not balanced or not checked.
Compounds:
- Thymine (MNXM1369303; seedM:cpd00151), C5H6N2O2, charge 0, SMILES CC1C=NC(=O)NC1=O
- Acceptor (MNXM8975; keggC:C00028)
- H2O (WATER; mnx:WATER), H2O, charge 0, SMILES [H]O[H]
- 5-methylbarbituric acid (MNXM1371503; chebi:28492), C5H6N2O3, charge 0, SMILES CC1C(=O)NC(=O)NC1=O
- a reduced two electron carrier (MNXM36; metacycM:Donor-H2), H4*, charge 0, SMILES [H][*]([H])([H])[H]
EC numbers: 1.17.99.4 (uracil/thymine dehydrogenase)

The same reaction in each source database:
- ModelSEED rxn25053 (uracil/thymine dehydrogenase; RXN-8646.c; uracil dehydrogenase; uracil oxidase; uracil-thymine oxidase; uracil:acceptor oxidoreductase): H2O + Thymine + Acceptor = H+ + 5-Methylbarbiturate + Donor-H2
